Reaction: benzoylacetate:CoA ligase (AMP-forming)
KEGG reaction R05452

Equation:
3-Oxo-3-phenylpropanoate + CoA + ATP <=> Diphosphate + Benzoylacetyl-CoA + AMP

Compounds:
* ATP (C00002, C10H16N5O13P3)
* CoA (C00010, C21H36N7O16P3S)
* Diphosphate (C00013, H4P2O7)
* AMP (C00020, C10H14N5O7P)
* 3-Oxo-3-phenylpropanoate (C07114, C9H8O3)
* Benzoylacetyl-CoA (C07118, C30H42N7O18P3S)

Substrate-product pairs:
* CoA / Benzoylacetyl-CoA (RC00004)
* 3-Oxo-3-phenylpropanoate / Benzoylacetyl-CoA (RC00014)

Pathways:
* Ethylbenzene degradation (map00642)
* Microbial metabolism in diverse environments (map01120)
* Degradation of aromatic compounds (map01220)

Enzymes:
* (EC 6.2.1.-)

Orthologs:
* benzoylacetate-CoA ligase (bal, K14747)
